SH3GL2: innate immunity interactions
Curated in InnateDB. Organism: Homo sapiens.

APP physically associates with SH3GL2 (physical association). protein array, PMID 21832049